# Nelfinavir
KEGG drug group DG00655

Class:
* Antiviral
* DG03107  Anti-HIV agent
* DG01647  HIV protease inhibitor
* Metabolizing enzyme substrate
* DG01639  CYP2C19 substrate
* DG01633  CYP3A/CYP3A4 substrate
* DG02913  CYP3A4 substrate
* Metabolizing enzyme inhibitor
* DG02852  CYP3A/CYP3A4 inhibitor
* DG01522  CYP3A4 inhibitor

Members:
* D08259  Nelfinavir (INN)
* D00899  Nelfinavir mesylate (USAN/INN); Nelfinavir mesilate (JAN)  <US>

Comment:
* ATC code: J05AE04
